malondialdehyde-low density lipoprotein, human (part 1 of 2)
Homo sapiens, Comparative Toxicogenomics Database, MeSH C569869

Malondialdehyde-low density lipoprotein, human results in increased expression of protein:
- BECN1, PIK3C3, SQSTM1 (PMID 25622137)
- CCL2, IL6, TNF (PMID 33952798)
- MMP2, MMP9, PCNA (PMID 34862716)
- OXTR, SELE, VCAM1 (PMID 29104011)
- BAX, HDAC9 (PMID 36322813)
- CD36, PPARG (PMID 34599948)
- SFRP5 (PMID 28834606)

Malondialdehyde-low density lipoprotein, human results in increased expression of mRNA:
- CD36, HMOX1, MSR1 (PMID 23386263)
- OXTR, SELE, VCAM1 (PMID 29104011)
- MIR125A (PMID 33952798)
- MIR222 (PMID 34862716)
- MIR34A (PMID 28688900)
- SFRP5 (PMID 28834606)

Malondialdehyde-low density lipoprotein, human results in decreased expression of protein:
- CAT, SIRT1, SOD2 (PMID 28688900)
- ABCA1, SIRT6 (PMID 33952798)
- BCL2, GJA4 (PMID 36322813)
- KLF4 (PMID 29104011)
- RB1 (PMID 34862716)

Malondialdehyde-low density lipoprotein, human results in decreased expression of mRNA:
- CAT, SIRT1, SOD2 (PMID 28688900)
- ABCA1, SIRT6 (PMID 33952798)
- RB1 (PMID 34862716)

Malondialdehyde-low density lipoprotein, human results in increased cleavage of protein:
- CASP3, PARP1 (PMID 25622137)

Malondialdehyde-low density lipoprotein, human results in increased phosphorylation of protein:
- NFKBIA, RELA (PMID 36322813)

Malondialdehyde-low density lipoprotein, human results in increased expression of protein modified form:
- CASP3 (PMID 36322813)

Malondialdehyde-low density lipoprotein, human results in decreased phosphorylation of protein:
- MTOR (PMID 25622137)

Interactions in context:
- amentoflavone inhibits the reaction [malondialdehyde-low density lipoprotein, human results in decreased expression of ABCA1 protein] (PMID 34599948)
- Curcumin inhibits the reaction [malondialdehyde-low density lipoprotein, human results in decreased expression of ABCA1 mRNA] (PMID 33952798)
- Curcumin inhibits the reaction [malondialdehyde-low density lipoprotein, human results in decreased expression of ABCA1 protein] (PMID 33952798)
- MIR125A mRNA inhibits the reaction [Curcumin inhibits the reaction [malondialdehyde-low density lipoprotein, human results in decreased expression of ABCA1 mRNA]] (PMID 33952798)
- MIR125A mRNA inhibits the reaction [Curcumin inhibits the reaction [malondialdehyde-low density lipoprotein, human results in decreased expression of ABCA1 protein]] (PMID 33952798)
- SIRT6 protein promotes the reaction [Curcumin inhibits the reaction [malondialdehyde-low density lipoprotein, human results in decreased expression of ABCA1 mRNA]] (PMID 33952798)
- SIRT6 protein promotes the reaction [Curcumin inhibits the reaction [malondialdehyde-low density lipoprotein, human results in decreased expression of ABCA1 protein]] (PMID 33952798)
- gossypetin promotes the reaction [malondialdehyde-low density lipoprotein, human promotes the reaction [ATG5 protein binds to ATG12 protein]] (PMID 25622137)
- malondialdehyde-low density lipoprotein, human promotes the reaction [ATG5 protein binds to ATG12 protein] (PMID 25622137)
- astragaloside A inhibits the reaction [HDAC9 protein promotes the reaction [malondialdehyde-low density lipoprotein, human results in increased expression of BAX protein]] (PMID 36322813)
- astragaloside A inhibits the reaction [malondialdehyde-low density lipoprotein, human results in increased expression of BAX protein] (PMID 36322813)
- HDAC9 protein promotes the reaction [malondialdehyde-low density lipoprotein, human results in increased expression of BAX protein] (PMID 36322813)
- astragaloside A inhibits the reaction [HDAC9 protein promotes the reaction [malondialdehyde-low density lipoprotein, human results in decreased expression of BCL2 protein]] (PMID 36322813)
- astragaloside A inhibits the reaction [malondialdehyde-low density lipoprotein, human results in decreased expression of BCL2 protein] (PMID 36322813)
- HDAC9 protein promotes the reaction [malondialdehyde-low density lipoprotein, human results in decreased expression of BCL2 protein] (PMID 36322813)
- 3-methyladenine inhibits the reaction [gossypetin promotes the reaction [malondialdehyde-low density lipoprotein, human promotes the reaction [BECN1 protein binds to PIK3C3 protein]]] (PMID 25622137)
- 3-methyladenine inhibits the reaction [malondialdehyde-low density lipoprotein, human promotes the reaction [BECN1 protein binds to PIK3C3 protein]] (PMID 25622137)
- gossypetin promotes the reaction [malondialdehyde-low density lipoprotein, human promotes the reaction [BECN1 protein binds to PIK3C3 protein]] (PMID 25622137)
- gossypetin promotes the reaction [malondialdehyde-low density lipoprotein, human results in increased expression of BECN1 protein] (PMID 25622137)
- malondialdehyde-low density lipoprotein, human promotes the reaction [BECN1 protein binds to PIK3C3 protein] (PMID 25622137)
- astragaloside A inhibits the reaction [malondialdehyde-low density lipoprotein, human results in increased expression of CASP3 protein modified form] (PMID 36322813)
- gossypetin inhibits the reaction [malondialdehyde-low density lipoprotein, human results in increased cleavage of CASP3 protein] (PMID 25622137)
- FOXO3 protein promotes the reaction [Genistein inhibits the reaction [malondialdehyde-low density lipoprotein, human results in decreased expression of CAT mRNA]] (PMID 28688900)
- FOXO3 protein promotes the reaction [Genistein inhibits the reaction [malondialdehyde-low density lipoprotein, human results in decreased expression of CAT protein]] (PMID 28688900)
- Genistein inhibits the reaction [malondialdehyde-low density lipoprotein, human results in decreased expression of CAT mRNA] (PMID 28688900)
- Genistein inhibits the reaction [malondialdehyde-low density lipoprotein, human results in decreased expression of CAT protein] (PMID 28688900)
- MIR34A mRNA inhibits the reaction [Genistein inhibits the reaction [malondialdehyde-low density lipoprotein, human results in decreased expression of CAT protein]] (PMID 28688900)
- Curcumin inhibits the reaction [malondialdehyde-low density lipoprotein, human results in increased expression of CCL2 protein] (PMID 33952798)
- MIR125A mRNA inhibits the reaction [Curcumin inhibits the reaction [malondialdehyde-low density lipoprotein, human results in increased expression of CCL2 protein]] (PMID 33952798)
- SIRT6 protein promotes the reaction [Curcumin inhibits the reaction [malondialdehyde-low density lipoprotein, human results in increased expression of CCL2 protein]] (PMID 33952798)
- amentoflavone inhibits the reaction [malondialdehyde-low density lipoprotein, human results in increased expression of CD36 mRNA] (PMID 34599948)
- amentoflavone inhibits the reaction [malondialdehyde-low density lipoprotein, human results in increased expression of CD36 protein] (PMID 34599948)
- CD36 protein inhibits the reaction [amentoflavone inhibits the reaction [malondialdehyde-low density lipoprotein, human results in increased expression of PPARG protein]] (PMID 34599948)
- CD36 protein promotes the reaction [malondialdehyde-low density lipoprotein, human results in increased expression of PPARG protein] (PMID 34599948)
- Curcumin inhibits the reaction [malondialdehyde-low density lipoprotein, human results in increased expression of CD36 mRNA] (PMID 23386263)
- demethoxycurcumin inhibits the reaction [malondialdehyde-low density lipoprotein, human results in increased expression of CD36 mRNA] (PMID 23386263)
- PPARG protein promotes the reaction [malondialdehyde-low density lipoprotein, human results in increased expression of CD36 protein] (PMID 34599948)
- FOXO3 protein promotes the reaction [Genistein inhibits the reaction [malondialdehyde-low density lipoprotein, human results in decreased expression of SOD2 mRNA]] (PMID 28688900)
- FOXO3 protein promotes the reaction [Genistein inhibits the reaction [malondialdehyde-low density lipoprotein, human results in decreased expression of SOD2 protein]] (PMID 28688900)
- Genistein inhibits the reaction [malondialdehyde-low density lipoprotein, human results in increased acetylation of and affects the localization of FOXO3 protein] (PMID 28688900)
- malondialdehyde-low density lipoprotein, human results in increased acetylation of and affects the localization of FOXO3 protein (PMID 28688900)
- MIR34A mRNA inhibits the reaction [Genistein inhibits the reaction [malondialdehyde-low density lipoprotein, human results in increased acetylation of and affects the localization of FOXO3 protein]] (PMID 28688900)
- SIRT1 protein promotes the reaction [Genistein inhibits the reaction [malondialdehyde-low density lipoprotein, human results in increased acetylation of and affects the localization of FOXO3 protein]] (PMID 28688900)
- astragaloside A inhibits the reaction [malondialdehyde-low density lipoprotein, human results in decreased expression of GJA4 protein] (PMID 36322813)
- 3-(4-methylphenylsulfonyl)-2-propenenitrile inhibits the reaction [HDAC9 protein promotes the reaction [malondialdehyde-low density lipoprotein, human results in increased phosphorylation of NFKBIA protein]] (PMID 36322813)
- 3-(4-methylphenylsulfonyl)-2-propenenitrile inhibits the reaction [HDAC9 protein promotes the reaction [malondialdehyde-low density lipoprotein, human results in increased phosphorylation of RELA protein]] (PMID 36322813)
- astragaloside A inhibits the reaction [HDAC9 protein promotes the reaction [malondialdehyde-low density lipoprotein, human results in increased expression of IL6 protein]] (PMID 36322813)
- astragaloside A inhibits the reaction [HDAC9 protein promotes the reaction [malondialdehyde-low density lipoprotein, human results in increased expression of TNF protein]] (PMID 36322813)
- astragaloside A inhibits the reaction [HDAC9 protein promotes the reaction [malondialdehyde-low density lipoprotein, human results in increased phosphorylation of NFKBIA protein]] (PMID 36322813)
- astragaloside A inhibits the reaction [HDAC9 protein promotes the reaction [malondialdehyde-low density lipoprotein, human results in increased phosphorylation of RELA protein]] (PMID 36322813)
- astragaloside A inhibits the reaction [malondialdehyde-low density lipoprotein, human results in increased expression of HDAC9 protein] (PMID 36322813)
- HDAC9 protein promotes the reaction [malondialdehyde-low density lipoprotein, human results in increased expression of IL6 protein] (PMID 36322813)
- HDAC9 protein promotes the reaction [malondialdehyde-low density lipoprotein, human results in increased expression of TNF protein] (PMID 36322813)
- HDAC9 protein promotes the reaction [malondialdehyde-low density lipoprotein, human results in increased phosphorylation of NFKBIA protein] (PMID 36322813)
- HDAC9 protein promotes the reaction [malondialdehyde-low density lipoprotein, human results in increased phosphorylation of RELA protein] (PMID 36322813)
- Curcumin promotes the reaction [malondialdehyde-low density lipoprotein, human results in increased expression of HMOX1 mRNA] (PMID 23386263)
- demethoxycurcumin promotes the reaction [malondialdehyde-low density lipoprotein, human results in increased expression of HMOX1 mRNA] (PMID 23386263)
- astragaloside A inhibits the reaction [malondialdehyde-low density lipoprotein, human results in increased expression of IL6 protein] (PMID 36322813)
- Curcumin inhibits the reaction [malondialdehyde-low density lipoprotein, human results in increased expression of IL6 protein] (PMID 33952798)
- MIR125A mRNA inhibits the reaction [Curcumin inhibits the reaction [malondialdehyde-low density lipoprotein, human results in increased expression of IL6 protein]] (PMID 33952798)
- SIRT6 protein promotes the reaction [Curcumin inhibits the reaction [malondialdehyde-low density lipoprotein, human results in increased expression of IL6 protein]] (PMID 33952798)
- KLF4 protein promotes the reaction [Oxytocin inhibits the reaction [malondialdehyde-low density lipoprotein, human results in increased expression of SELE protein]] (PMID 29104011)
- KLF4 protein promotes the reaction [Oxytocin inhibits the reaction [malondialdehyde-low density lipoprotein, human results in increased expression of VCAM1 protein]] (PMID 29104011)
- Oxytocin inhibits the reaction [malondialdehyde-low density lipoprotein, human results in decreased expression of KLF4 protein] (PMID 29104011)
- Curcumin inhibits the reaction [malondialdehyde-low density lipoprotein, human results in increased expression of MIR125A mRNA] (PMID 33952798)
- MIR125A mRNA inhibits the reaction [Curcumin inhibits the reaction [malondialdehyde-low density lipoprotein, human results in increased expression of TNF protein]] (PMID 33952798)
- MIR222 mRNA promotes the reaction [malondialdehyde-low density lipoprotein, human results in increased expression of MMP2 protein] (PMID 34862716)
- MIR222 mRNA promotes the reaction [malondialdehyde-low density lipoprotein, human results in increased expression of MMP9 protein] (PMID 34862716)
- MIR222 mRNA promotes the reaction [malondialdehyde-low density lipoprotein, human results in increased expression of PCNA protein] (PMID 34862716)
- RB1 protein inhibits the reaction [MIR222 mRNA promotes the reaction [malondialdehyde-low density lipoprotein, human results in increased expression of MMP2 protein]] (PMID 34862716)
- RB1 protein inhibits the reaction [MIR222 mRNA promotes the reaction [malondialdehyde-low density lipoprotein, human results in increased expression of MMP9 protein]] (PMID 34862716)
- RB1 protein inhibits the reaction [MIR222 mRNA promotes the reaction [malondialdehyde-low density lipoprotein, human results in increased expression of PCNA protein]] (PMID 34862716)
- Genistein inhibits the reaction [malondialdehyde-low density lipoprotein, human results in increased expression of MIR34A mRNA] (PMID 28688900)
- MIR34A mRNA inhibits the reaction [Genistein inhibits the reaction [malondialdehyde-low density lipoprotein, human results in decreased expression of SIRT1 protein]] (PMID 28688900)
- Curcumin inhibits the reaction [malondialdehyde-low density lipoprotein, human results in increased expression of MSR1 mRNA] (PMID 23386263)
- gossypetin promotes the reaction [malondialdehyde-low density lipoprotein, human results in decreased phosphorylation of MTOR protein] (PMID 25622137)
- 3-(4-methylphenylsulfonyl)-2-propenenitrile inhibits the reaction [malondialdehyde-low density lipoprotein, human results in increased phosphorylation of NFKBIA protein] (PMID 36322813)
- astragaloside A inhibits the reaction [malondialdehyde-low density lipoprotein, human results in increased phosphorylation of NFKBIA protein] (PMID 36322813)
- gossypetin inhibits the reaction [malondialdehyde-low density lipoprotein, human results in increased cleavage of PARP1 protein] (PMID 25622137)
- 3-methyladenine inhibits the reaction [gossypetin promotes the reaction [malondialdehyde-low density lipoprotein, human results in increased expression of PIK3C3 protein]] (PMID 25622137)
- 3-methyladenine inhibits the reaction [malondialdehyde-low density lipoprotein, human results in increased expression of PIK3C3 protein] (PMID 25622137)
- gossypetin promotes the reaction [malondialdehyde-low density lipoprotein, human results in increased expression of PIK3C3 protein] (PMID 25622137)
- amentoflavone inhibits the reaction [malondialdehyde-low density lipoprotein, human results in increased expression of PPARG protein] (PMID 34599948)
- 3-(4-methylphenylsulfonyl)-2-propenenitrile inhibits the reaction [malondialdehyde-low density lipoprotein, human results in increased phosphorylation of RELA protein] (PMID 36322813)
- astragaloside A inhibits the reaction [malondialdehyde-low density lipoprotein, human results in increased phosphorylation of RELA protein] (PMID 36322813)
- Oxytocin inhibits the reaction [malondialdehyde-low density lipoprotein, human results in increased expression of SELE mRNA] (PMID 29104011)
- Oxytocin inhibits the reaction [malondialdehyde-low density lipoprotein, human results in increased expression of SELE protein] (PMID 29104011)
- Genistein inhibits the reaction [malondialdehyde-low density lipoprotein, human results in decreased expression of SIRT1 mRNA] (PMID 28688900)
- Genistein inhibits the reaction [malondialdehyde-low density lipoprotein, human results in decreased expression of SIRT1 protein] (PMID 28688900)
- Curcumin inhibits the reaction [malondialdehyde-low density lipoprotein, human results in decreased expression of SIRT6 mRNA] (PMID 33952798)
- Curcumin inhibits the reaction [malondialdehyde-low density lipoprotein, human results in decreased expression of SIRT6 protein] (PMID 33952798)
- SIRT6 protein promotes the reaction [Curcumin inhibits the reaction [malondialdehyde-low density lipoprotein, human results in increased expression of TNF protein]] (PMID 33952798)
- Genistein inhibits the reaction [malondialdehyde-low density lipoprotein, human results in decreased expression of SOD2 mRNA] (PMID 28688900)
- Genistein inhibits the reaction [malondialdehyde-low density lipoprotein, human results in decreased expression of SOD2 protein] (PMID 28688900)
- gossypetin inhibits the reaction [malondialdehyde-low density lipoprotein, human results in increased expression of SQSTM1 protein] (PMID 25622137)
- astragaloside A inhibits the reaction [malondialdehyde-low density lipoprotein, human results in increased expression of TNF protein] (PMID 36322813)
- Curcumin inhibits the reaction [malondialdehyde-low density lipoprotein, human results in increased expression of TNF protein] (PMID 33952798)
- Oxytocin inhibits the reaction [malondialdehyde-low density lipoprotein, human results in increased expression of VCAM1 mRNA] (PMID 29104011)
- Oxytocin inhibits the reaction [malondialdehyde-low density lipoprotein, human results in increased expression of VCAM1 protein] (PMID 29104011)

Effects on cell and tissue processes:
- astragaloside A inhibits the reaction [HDAC9 protein promotes the reaction [malondialdehyde-low density lipoprotein, human results in decreased endothelial tube formation]], in Human Umbilical Vein Endothelial Cells (PMID 36322813)
- astragaloside A inhibits the reaction [malondialdehyde-low density lipoprotein, human results in decreased endothelial tube formation], in Human Umbilical Vein Endothelial Cells (PMID 36322813)
- HDAC9 protein promotes the reaction [malondialdehyde-low density lipoprotein, human results in decreased endothelial tube formation], in Human Umbilical Vein Endothelial Cells (PMID 36322813)
- malondialdehyde-low density lipoprotein, human results in decreased endothelial tube formation, in Human Umbilical Vein Endothelial Cells (PMID 36322813)
- Genistein inhibits the reaction [malondialdehyde-low density lipoprotein, human affects glutathione metabolic process], in Human Umbilical Vein Endothelial Cells, Cells, Cultured (PMID 28688900)
- Genistein inhibits the reaction [[malondialdehyde-low density lipoprotein, human affects glutathione metabolic process] which results in decreased abundance of Glutathione], in Human Umbilical Vein Endothelial Cells, Cells, Cultured (PMID 28688900)
- malondialdehyde-low density lipoprotein, human affects glutathione metabolic process, in Human Umbilical Vein Endothelial Cells, Cells, Cultured (PMID 28688900)
- [malondialdehyde-low density lipoprotein, human affects glutathione metabolic process] which results in decreased abundance of Glutathione, in Human Umbilical Vein Endothelial Cells, Cells, Cultured (PMID 28688900)
- MIR34A mRNA inhibits the reaction [Genistein inhibits the reaction [malondialdehyde-low density lipoprotein, human affects glutathione metabolic process]], in Human Umbilical Vein Endothelial Cells, Cells, Cultured (PMID 28688900)
- MIR34A mRNA inhibits the reaction [Genistein inhibits the reaction [[malondialdehyde-low density lipoprotein, human affects glutathione metabolic process] which results in decreased abundance of Glutathione]], in Human Umbilical Vein Endothelial Cells, Cells, Cultured (PMID 28688900)
- SIRT1 protein promotes the reaction [Genistein inhibits the reaction [malondialdehyde-low density lipoprotein, human affects glutathione metabolic process]], in Human Umbilical Vein Endothelial Cells, Cells, Cultured (PMID 28688900)
- SIRT1 protein promotes the reaction [Genistein inhibits the reaction [[malondialdehyde-low density lipoprotein, human affects glutathione metabolic process] which results in decreased abundance of Glutathione]], in Human Umbilical Vein Endothelial Cells, Cells, Cultured (PMID 28688900)
- Curcumin inhibits the reaction [malondialdehyde-low density lipoprotein, human results in increased lipid droplet formation], in THP-1 Cells (PMID 33952798)
- malondialdehyde-low density lipoprotein, human results in increased lipid droplet formation, in THP-1 Cells (PMID 33952798)
- astragaloside A inhibits the reaction [HDAC9 protein promotes the reaction [malondialdehyde-low density lipoprotein, human results in increased lipid oxidation]], in Human Umbilical Vein Endothelial Cells (PMID 36322813)
- astragaloside A inhibits the reaction [HDAC9 protein promotes the reaction [[malondialdehyde-low density lipoprotein, human results in increased lipid oxidation] which results in increased abundance of Malondialdehyde]], in Human Umbilical Vein Endothelial Cells (PMID 36322813)
- astragaloside A inhibits the reaction [malondialdehyde-low density lipoprotein, human results in increased lipid oxidation], in Human Umbilical Vein Endothelial Cells (PMID 36322813)
- astragaloside A inhibits the reaction [[malondialdehyde-low density lipoprotein, human results in increased lipid oxidation] which results in increased abundance of Malondialdehyde], in Human Umbilical Vein Endothelial Cells (PMID 36322813)
- Genistein inhibits the reaction [malondialdehyde-low density lipoprotein, human results in increased lipid oxidation], in Human Umbilical Vein Endothelial Cells, Cells, Cultured (PMID 28688900)
- Genistein inhibits the reaction [[malondialdehyde-low density lipoprotein, human results in increased lipid oxidation] which affects the localization of FOXO3 protein], in Human Umbilical Vein Endothelial Cells, Cells, Cultured (PMID 28688900)
- Genistein inhibits the reaction [[malondialdehyde-low density lipoprotein, human results in increased lipid oxidation] which results in increased abundance of Malondialdehyde], in Human Umbilical Vein Endothelial Cells, Cells, Cultured (PMID 28688900)
